PLEKHJ1 (Homo sapiens): relations recorded in Comparative Toxicogenomics Database

PLEKHJ1 is affected by Arsenic [PMID 25304211]; Lactic Acid [PMID 30851411]; N(alpha)-methyl-L-tryptophan [PMID 31054353]; Selenium [PMID 19244175]; Vitamin E [PMID 19244175]; acrolein [PMID 32699268]; acrylamide [PMID 32763439]; alpha-pinene [PMID 32699268]; cadmium atom [PMID 35301059]; copper(II) sulfate [PMID 19549813]; cyclosporin A [PMID 25562108]; diazinon [PMID 22964155]; doxorubicin [PMID 29803840]; ozone [PMID 32699268, 35430440]; urethane [PMID 28818685]; valproic acid [PMID 29154799]; volatile organic compound [PMID 32699268].